Regulon: sigW regulon
Species: Bacillus subtilis 168
Database: SubtiWiki
Description: RNA polymerase ECF-type sigma factor SigW
Regulator gene: RNA polymerase ECF(extracytoplasmic function)-type sigma factor W
Function: adaptation to membrane-active compounds
Locus: BSU_01730

Activated targets (79):
- yoaG (BSU_18590), unknown: sigma factor
Operon yabM-yabN-rqcP-yabP-shfA-divIC-yabR
  - yabM (BSU_00570), unknown: sigma factor
  - yabN (BSU_00580), unknown: sigma factor
  - rqcP (BSU_00590), ribosome-associated quality control factor, P-site tRNA stabilizing factor: sigma factor
  - yabP (BSU_00600), unknown: sigma factor
  - yabQ (BSU_00610), sporulation heterogeneity factor Antidote: sigma factor
  - divIC (BSU_00620), cell-division protein, member of the divisome: sigma factor
  - yabR (BSU_00630), unknown: sigma factor
Operon pbpE-racX
  - pbpE (BSU_34440), penicillin-binding protein PBP 4*: sigma factor
  - racX (BSU_34430), amino acid racemase: sigma factor
- yjoB (BSU_12420), putative substrate-specific molecular chaperone: sigma factor
Operon yvlA-yvlB-yvlC-yvlD
  - yvlA (BSU_35130), unknown: sigma factor
  - yvlB (BSU_35120), unknown: sigma factor
  - yvlC (BSU_35110), unknown: sigma factor
  - yvlD (BSU_35100), unknown: sigma factor
- yrhH (BSU_27180), unknown: sigma factor
Operon fatR-yrhJ
  - fatR (BSU_27170), transcriptional repressor of the fatR-yrhJ operon (TetR family): sigma factor
  - yrhJ (BSU_27160), NADPH-cytochrome P450 reductase: sigma factor
- spx (BSU_11500), transcriptional regulator Spx: sigma factor
Operon yceC-yceD-yceE-meeF-yceG-yceH
  - yceC (BSU_02890), unknown: sigma factor
  - yceD (BSU_02900), unknown: sigma factor
  - yceE (BSU_02910), unknown: sigma factor
  - meeF (BSU_02920), manganese resistance protein: sigma factor
  - yceG (BSU_02930), unknown: sigma factor
  - yceH (BSU_02940), unknown: sigma factor
Operon ybfO-ybfP-trhO
  - ybfO (BSU_02310), unknown: sigma factor
  - ybfP (BSU_02320), unknown: sigma factor
  - trhO, O2-dependent tRNA wobble uridine hydroxylase: sigma factor
- fosB (BSU_17840), fosfomycin resistance protein: sigma factor
Operon pspA-ydjG-ydjH-ydjI
  - pspA (BSU_06180), phage shock protein A homolog: sigma factor
  - ydjG (BSU_06190), unknown: sigma factor
  - ydjH (BSU_06200), unknown: sigma factor
  - ydjI (BSU_06210), unknown: sigma factor
Operon ythP-ythQ
  - ythP (BSU_30010), ABC transporter (ATP-binding protein): sigma factor
  - ythQ (BSU_30000), ABC transporter (membrane protein): sigma factor
- yxjI (BSU_38940), unknown: sigma factor
Operon yknW-yknX-yknY-yknZ
  - yknW (BSU_14340), modulator of ABC transporter assembly: sigma factor
  - yknX (BSU_14350), ABC-type antimicrobial peptide exporter (permease): sigma factor
  - yknY (BSU_14360), ABC transporter (ATP-binding protein, exporter): sigma factor
  - yknZ (BSU_14370), ABC transporter (permease): sigma factor
Operon yuaF-floT-yuaI
  - yuaF (BSU_31020), NfeD family protein NfeD2: sigma factor
  - floT (BSU_31010), membrane-associated scaffold protein: sigma factor
  - yuaI (BSU_31000), unknown: sigma factor
- ywnJ (BSU_36540), unknown: sigma factor
Operon sppA-sppI
  - sppA (BSU_29530), signal peptide protease: sigma factor
  - sppI (BSU_29520), SppA regulator protein: sigma factor
Operon efeB-ywbO
  - efeB (BSU_38260), heme peroxidase in elemental iron uptake: sigma factor
  - ywbO (BSU_38250), unknown: sigma factor
- spo0M (BSU_08760), unknown: sigma factor
- ushA, undecaprenyl-monophosphate sugar hydrolase: sigma factor
Operon yeaA-ydjP-ydjO
  - yeaA (BSU_06290), unknown: sigma factor
  - ydjP (BSU_06280), unknown: sigma factor
  - ydjO (BSU_06270), unknown: sigma factor
Operon fabHA-fabF
  - fabHA (BSU_11330), beta-ketoacyl-acyl carrier protein synthase III: sigma factor
  - fabF (BSU_11340), beta-ketoacyl-acyl carrier protein synthase II: sigma factor
Operon yqeZ-floA-yqfB
  - yqeZ (BSU_25390), NfeD family protein NfeD1b, serine protease: sigma factor
  - floA (BSU_25380), flottilin-like protein: sigma factor
  - yqfB (BSU_25370), resistence protein (against sublancin): sigma factor
- yozO (BSU_19290), unknown: sigma factor
Operon sigW-rsiW
  - sigW (BSU_01730), RNA polymerase ECF-type sigma factor SigW: sigma factor
  - rsiW (BSU_01740), anti-SigW: sigma factor
- sasA (BSU_38480), (p)ppGpp synthetase: sigma factor
Operon yfhK-yfhL-yfhM
  - yfhK (BSU_08570), unknown: sigma factor
  - yfhL (BSU_08580), resistence protein (against toxic peptide SdpC): sigma factor
  - yfhM (BSU_08590), epoxide hydrolase: sigma factor
- ysdB (BSU_28830), unknown: sigma factor
- yoaF (BSU_18580), unknown: sigma factor
- yobJ (BSU_18980), unknown: sigma factor
- yxzE (BSU_38790), unknown: sigma factor
- bcrC (BSU_36530), undecaprenyl pyrophosphate phosphatase: sigma factor
- ywrE (BSU_36090), unknown: sigma factor
Operon xpaC-yaaN-yaaO
  - xpaC (BSU_00250), unknown: sigma factor
  - yaaN (BSU_00260), unknown: sigma factor
  - yaaO (BSU_00270), putative arginine decarboxylase: sigma factor
Operon yjbC-spx
  - yjbC (BSU_11490), unknown: sigma factor
Operon ydbS-ydbT
  - ydbS (BSU_04590), unknown: sigma factor
  - ydbT (BSU_04600), unknown: sigma factor
- ybfQ (BSU_02330), putative enzyme with rhodanese domain: sigma factor
- yqjL (BSU_23830), putative hydrolase: sigma factor

Targets with no stated sign (2):
Operon rocG-gudB
  - rocG (BSU_37790), glutamate dehydrogenase: Description
  - gudB (BSU_22960), glutamate dehydrogenase, trigger enzyme: Description
